Teichoic-Acid (cpd28245) in ModelSEED biochemistry

formula C74H121N2O22P3R, charge -3; SMILES *OC[C@@H](O)COP(=O)([O-])O[C@H]1[C@H](O)[C@H](NC(C)=O)[C@H](OC2[C@@H](CO)O[C@H](OP(=O)([O-])OP(=O)([O-])OC/C=C(/C)CC/C=C(/C)CC/C=C(/C)CC/C=C(/C)CC/C=C(/C)CC/C=C(/C)CC/C=C(/C)CC/C=C(/C)CC/C=C(\C)CC/C=C(\C)CCC=C(C)C)[C@H](NC(C)=O)[C@H]2O)O[C@@H]1CO

Synonyms: a polyisoprenyl-teichoic acid

MetaCyc Teichoic-Acid

Formed in:
- H2O [inside] + ATP [inside] + Teichoic-Acid [inside] => ADP [inside] + Phosphate [inside] + H+ [inside] + Teichoic-Acid [outside] (rxn18688, EC 3.6.3.40)
Consumed in:
- H2O + NAcMur-Peptide-NAcGlc-Undecaprenols + Teichoic-Acid <=> 2 H+ + Bactoprenyl diphosphate + di-trans,poly-cis-Undecaprenyl phosphate + Teichoic-Peptidoglycan-Complex (rxn46768)